An enzyme

Reaction:
- (1) 3''-O-acetyl-ADP-D-ribose + H2O = ADP-D-ribose + acetate
- (2) 2''-O-acetyl-ADP-D-ribose + H2O = ADP-D-ribose + acetate

Reactions in KEGG:
- 3''-O-Acetyl-ADP-D-ribose + H2O <=> ADP-ribose + Acetate (R12390)
- O-Acetyl-ADP-ribose + H2O <=> ADP-ribose + Acetate (R12391)

Substrates:
- 3''-O-acetyl-ADP-D-ribose; H2O; 2''-O-acetyl-ADP-D-ribose

Products:
- ADP-D-ribose; acetate

The enzyme described above: O-acetyl-ADP-ribose deacetylase
EC 3.1.1.106
Class: Hydrolases > Acting on ester bonds > Carboxylic-ester hydrolases
Systematic name: O-acetyl-ADP-D-ribose carboxylesterase
Also called: ymdB (gene name); MACROD1 (gene name)

Comment:
- The enzyme, characterized from the bacterium Escherichia coli and from human cells, removes the acetyl group from either the 2'' or 3'' position of O-acetyl-ADP-ribose, which are formed by the action of EC 2.3.1.286, protein acetyllysine N-acetyltransferase. The human enzyme can also remove ADP-D-ribose from phosphorylated double stranded DNA adducts.

Orthologs:
- O-acetyl-ADP-ribose deacetylase (MACROD, ymdB, K23518): human MACROD2, MACROD1; Arabidopsis AT2G40600; E. coli ymdB

History:
- EC 3.1.1.106 created 2019

References:
- Chen D et al. Identification of macrodomain proteins as novel O-acetyl-ADP-ribose deacetylases. J Biol Chem 286:13261-71 (2011) PMID:21257746
- Zhang W et al. Structural insights into the mechanism of Escherichia coli YmdB: A 2'-O-acetyl-ADP-ribose deacetylase. J Struct Biol 192:478-486 (2015) PMID:26481419
- Agnew T et al. MacroD1 Is a Promiscuous ADP-Ribosyl Hydrolase Localized to Mitochondria. Front Microbiol 9:20 (2018) PMID:29410655
